Lipoteichoic acid biosynthesis in Staphylococcus aureus (strain Newman)

Class: Cell wall biogenesis

Member: D-alanine--D-alanyl carrier protein ligase, gene dltA (NWMN_0803), UniProt A6QFE3, EC 6.2.1.54
  holo-[D-alanyl-carrier protein] + D-alanine + ATP = D-alanyl-[D-alanyl-carrier protein] + AMP + diphosphate [RHEA:55132]
  Location: Cytoplasm
  Function: Catalyzes the first step in the D-alanylation of lipoteichoic acid (LTA), the activation of D-alanine and its transfer onto the D-alanyl carrier protein (Dcp) DltC. In an ATP-dependent two-step reaction, forms a high energy D-alanyl-AMP intermediate, followed by transfer of the D-alanyl residue as a thiol ester to the phosphopantheinyl prosthetic group of the Dcp. D-alanylation of LTA plays an important role in modulating the properties of the cell wall in Gram-positive bacteria, influencing the net charge of the cell wall.
  Evidence for the pathway: by sequence model
Member: D-alanyl carrier protein, gene dltC (NWMN_0805), UniProt A6QFE5
  Location: Cytoplasm
  Function: Carrier protein involved in the D-alanylation of lipoteichoic acid (LTA). The loading of thioester-linked D-alanine onto DltC is catalyzed by D-alanine--D-alanyl carrier protein ligase DltA. The DltC-carried D-alanyl group is further transferred to cell membrane phosphatidylglycerol (PG) by forming an ester bond, probably catalyzed by DltD. D-alanylation of LTA plays an important role in modulating the properties of the cell wall in Gram-positive bacteria, influencing the net charge of the cell wall.
  Evidence for the pathway: by sequence model
